Oxidative RNA Damage in the Pathogenesis and Treatment of Type 2 Diabetes
Oxidative RNA Damage in the Pathogenesis and Treatment of Type 2 Diabetes. Xiatian Chen, et al. Front Physiol. 2022;13:725919. PMC8995861, F3

The schematic diagram of coping with RNA oxidation. (A) The oxidized RNA may lose its normal function, it would be degraded into nucleoside monophosphate by ribonucleases, PNPase or APE1. The nucleoside monophosphate can be reused in RNA synthesis. PNPase: Polynucleotide phosphorylase; APE1: Apurinic/apyrimidinic endonuclease 1. (B) The pathway of RNA repair has not been reported yet, but there are many studies speculating that it exists. Under the action of some substances, the oxidative damage of RNA will be repaired to perform its normal function. (C) Oxidized RNA molecules can be labeled with specific binding proteins. Once identified, oxidized RNA can be separated from normal RNA. Sequestration may help recruit repair/degradation activities that will eventually eliminate oxidized RNA. The orange ovals indicate binding proteins. (D) 8-oxoGuo containing RNA can be generated by oxidizing RNA and a few can be synthesis by 8-oxo-GTP. 8-oxo-GTP can be generated by oxidation of GTP as well as by phosphorylation of 8-oxo-GDP by NDK. 8-oxo-GDP can be generated by oxidation of GDP as well as by phosphorylation of 8-oxo-GMP by GK. MTH1, MTH2, MTH3 could hydrolyze 8-oxo-GDP and 8-oxo-GTP to 8-oxo-GMP. NUDT5, NUDT15, NUDT18 could hydrolyze 8-oxo-GDP to 8-oxo-GMP. GK: Guanylate kinase; NDK, nucleotide diphosphate kinase; MTH1, MutT homologue 1; MTH2, MutT homologue 2; MTH3, MutT homologue 3; NUDT5, Nudix type 5; NUDT15, Nudix type 15; NUDT18, Nudix type 18. OS, oxidized stress; The red blot in the 8-oxoG containing RNA indicates the oxidized nucleotide. Blue lines represent RNA molecules. Red “X” represents oxidized residues in RNA.

Automatic matches of the figure's words to Homo sapiens gene names (unchecked): NUDT5, NUDT18, NUDT15
Automatic matches of the figure's words to Mus musculus gene names (unchecked): Os, Nudt5, Nudt18, Nudt15
